prenyl-diphosphate phosphatase
EC 3.6.1.76
Class: Hydrolases > Acting on acid anhydrides > In phosphorus-containing anhydrides
Systematic name: prenyl diphosphate/3-methylbut-3-en-1-yl diphosphate phosphohydrolase

Reaction:
* (1) prenyl diphosphate + H2O = prenyl phosphate + phosphate
* (2) 3-methylbut-3-en-1-yl diphosphate + H2O = 3-methylbut-3-en-1-yl phosphate + phosphate

Reactions in KEGG:
* Dimethylallyl diphosphate + H2O <=> Dimethylallyl phosphate + Orthophosphate (R12896)
* Isopentenyl diphosphate + H2O <=> Isopentenyl phosphate + Orthophosphate (R13127)

Substrates:
* prenyl diphosphate; H2O; 3-methylbut-3-en-1-yl diphosphate

Products:
* prenyl phosphate; phosphate; 3-methylbut-3-en-1-yl phosphate

Pathways:
* Riboflavin metabolism (map00740)

Comment:
* The enzyme, characterized from the methanogenic archaeon Methanosarcina mazei, belongs to the Nudix hydrolase family (a superfamily of hydrolytic enzymes capable of cleaving nucleoside diphosphates linked to a moiety). Its main purpose is to provide the substrate for EC 2.5.1.129, flavin prenyltransferase.

Orthologs:
* prenyl-diphosphate phosphatase (K25520)

History:
* EC 3.6.1.76 created 2022

References:
* Ishibashi Y et al. Isopentenyl diphosphate/dimethylallyl diphosphate-specific Nudix hydrolase from the methanogenic archaeon Methanosarcina mazei. Biosci Biotechnol Biochem zbab205 (2021) PMID:34864834
